cinnamate and 3-hydroxycinnamate degradation to 2-hydroxypentadienoate

Organisms with evidence: Escherichia coli str. K-12 substr. MG1655
Source: MetaCyc

Reaction steps:
1. cinnamate + NADH + oxygen + H+ => (2E)-3-(5,6-dihydroxycyclohexa-1,3-dien-1-yl)prop-2-enoate + NAD+ (EC 1.14.12.19; RXN-12072)
   enzyme: cinnamate dioxygenase [Escherichia coli], encoded by hcaC (b2540) + hcaD (b2542) + hcaF (b2539) + hcaE (b2538)
2. (2E)-3-(5,6-dihydroxycyclohexa-1,3-dien-1-yl)prop-2-enoate + NAD+ => 2,3-dihydroxy-trans-cinnamate + NADH + H+ (EC 1.3.1.87; RXN-12071)
   enzyme: cis-3-(2-carboxyethenyl)-3,5-cyclohexadiene-1,2-diol dehydrogenase [Escherichia coli], encoded by hcaB (b2541); located in cytosol
3. 3-hydroxycinnamate + oxygen + NADH + H+ => 2,3-dihydroxy-trans-cinnamate + H2O + NAD+ (EC 1.14.13.127; RXN-10040)
   enzyme: 3-hydroxy-trans-cinnamate hydroxylase [Escherichia coli], encoded by mhpA (b0347); located in cytosol
4. 2,3-dihydroxy-trans-cinnamate + oxygen => (2Z,4E,7E)-2-hydroxy-6-oxonona-2,4,7-triene-1,9-dioate + H+ (EC 1.13.11.16; RXN-12073)
   enzyme: 2,3-dihydroxycinnamate dioxygenase [Escherichia coli], encoded by mhpB (b0348)
   follows step 2
5. (2Z,4E,7E)-2-hydroxy-6-oxonona-2,4,7-triene-1,9-dioate + H2O => (2Z)-2-hydroxypenta-2,4-dienoate + fumarate + H+ (EC 3.7.1.14; RXN-12070)
   enzyme: 2-hydroxy-6-oxononatrienedioate hydrolase [Escherichia coli], encoded by mhpC (b0349); located in cytosol

Genes (8): hcaC, hcaD, hcaF, hcaE, hcaB, mhpA, mhpB, mhpC

Identifier: PWY-6690
Pathway class: Phenolic Compound Degradation
Linked pathways: (2Z)-2-hydroxypenta-2,4-dienoate -> 2-hydroxypenta-2,4-dienoate degradation
Expected taxonomic range: Bacteria
